MNXR119583: reaction in the MetaNetX namespace

Reaction: fumiquinazoline F + 3 a reduced flavin + 2 O2 = Fumiquinazoline F-indoline-2',3'-diol + 3 an oxidized flavin + 2 H2O
Not balanced or not checked.
Compounds:
- fumiquinazoline F (MNXM1100870; chebi:64550), C21H18N4O2, charge 0, SMILES C[C@@H]1NC(=O)[C@@H](CC2=CNC3=CC=CC=C23)N2C(=O)C3=CC=CC=C3N=C12
- a reduced flavin (MNXM728238; chebi:62787), C12H11N4O2*, charge 0, SMILES [*]N1C2=CC(C)=C(C)C=C2NC2=C1NC(=O)NC2=O
- O2 (MNXM735438; chebi:15379), O2, charge 0, SMILES O=O
- Fumiquinazoline F-indoline-2',3'-diol (MNXM148241; keggC:C22146), C21H20N4O4, charge 0, SMILES C[C@@H]1NC(=O)[C@@H](C[C@]2(O)C3=C(C=CC=C3)NC2O)N2C(=O)C3=CC=CC=C3N=C12
- an oxidized flavin (MNXM729100; chebi:60531), C12H8N4O2*, charge -1, SMILES [*]N1C2=CC(C)=C(C)C=C2N=C2C(=O)[N-]C(=O)N=C21
- H2O (WATER; mnx:WATER), H2O, charge 0, SMILES [H]O[H]
EC numbers: 1.14.14

The same reaction in each source database:
- MetaCyc RXN-15747: fumiquinazoline F + 3 a reduced [NADPH-hemoprotein reductase] + 2 dioxygen => fumiquinazoline F-indoline-2',3'-diol + 3 an oxidized [NADPH-hemoprotein reductase] + 2 H2O
